# Homogentisate
KEGG compound C00544
Also called: Homogentisic acid; 2,5-Dihydroxyphenylacetic acid; 2,5-Dihydroxyphenylacetate

[Properties]
- Formula: C8H8O4
- Exact mass: 168.0423
- Mol weight: 168.15

[Reactions]
- 4-Hydroxyphenylacetate + Oxygen + NADH + H+ <=> Homogentisate + NAD+ + H2O (R02514, EC 1.14.13.18)
- 3-Hydroxyphenylacetate + Oxygen + NADH + H+ <=> Homogentisate + NAD+ + H2O (R02515, EC 1.14.13.63)
- 4-Hydroxyphenylacetate + Oxygen + NADPH + H+ <=> Homogentisate + NADP+ + H2O (R02516, EC 1.14.13.18)
- 3-Hydroxyphenylacetate + Oxygen + NADPH + H+ <=> Homogentisate + NADP+ + H2O (R02517, EC 1.14.13.63)
- Homogentisate + Oxygen + NADPH <=> Gentisate aldehyde + CO2 + NADP+ + H+ + H2O (R02518, EC 4.1.1.-)
- Homogentisate + Oxygen <=> 4-Maleylacetoacetate (R02519, EC 1.13.11.5)
- Homogentisate + Oxygen <=> Gentisate aldehyde + CO2 + H2O (R02520, EC 1.13.12.-)
- 3-(4-Hydroxyphenyl)pyruvate + Oxygen <=> Homogentisate + CO2 (R02521, EC 1.13.11.27)
- 2-Hydroxyphenylacetate + Oxygen + NADH + H+ <=> Homogentisate + NAD+ + H2O (R05450, EC 1.14.13.-)
- Phytyl diphosphate + Homogentisate <=> 2-Methyl-6-phytylquinol + Diphosphate + CO2 (R07500, EC 2.5.1.115)
- Homogentisate + all-trans-Nonaprenyl diphosphate <=> 2-Methyl-6-solanyl-1,4-benzoquinol + Diphosphate + CO2 (R08782, EC 2.5.1.117)
- Geranylgeranyl diphosphate + Homogentisate <=> Diphosphate + 6-Geranylgeranyl-2-methylbenzene-1,4-diol + CO2 (R10708, EC 2.5.1.116)

[Pathways]
- Ubiquinone and other terpenoid-quinone biosynthesis (map00130)
- Tyrosine metabolism (map00350)
- Styrene degradation (map00643)
- Metabolic pathways (map01100)
- Microbial metabolism in diverse environments (map01120)
- Biosynthesis of cofactors (map01240)

[Modules]
- Tyrosine degradation, tyrosine => homogentisate (M00044)
- Tocopherol/tocotorienol biosynthesis, homogentisate + phytyl/geranylgeranyl-PP => tocopherol/tocotorienol (M00112)
- Plastoquinone biosynthesis, homogentisate + solanesyl-PP => plastoquinol (M00933)

[Cross-references]
- CAS: 451-13-8
- PubChem: 3825
- ChEBI: 16169 44747
- KNApSAcK: C00007309
- PDB-CCD: OMD[PDBj]
- J-GLOBAL: J5.750I
